Demerecviridae homing endonuclease
KEGG ortholog K27403

[Functional classification]
KEGG Orthology (KO) > Not Included in Pathway or Brite > Unclassified: genetic information processing > Viral proteins
